Reaction: Cholic acid-24glucuronide, CA-24G [side 1] + H(+) [side 2] + ADP [side 2] + phosphate [side 2] = Cholic acid-24glucuronide, CA-24G [side 2] + ATP [side 2] + H2O [side 2]
Mass and charge balanced. Transport between compartments.

The same reaction in each source database:
- BiGG: ADP C10H12N5O10P2 [cytosol] + H+ [cytosol] + Phosphate [cytosol] + Cholic acid-24glucuronide, CA-24G [extracellular] = ATP C10H12N5O13P3 [cytosol] + H2O H2O [cytosol] + Cholic acid-24glucuronide, CA-24G [cytosol]

Names: Glucuronidated bile acid excretion (CA-24G)

Source identifiers: BiGG CA24Gte
MetaNetX MNXR155014
